EC 1.5.1.8: saccharopine dehydrogenase (NADP+, L-lysine-forming) (BRENDA) (part 1 of 2)
Reaction: N6-(L-1,3-dicarboxypropyl)-L-lysine + NADP+ + H2O = L-lysine + 2-oxoglutarate + NADPH + H+
Class: Oxidoreductases > Acting on the CH-NH group of donors > With NAD+ or NADP+ as acceptor
Synonyms: AasS, dehydrogenase, saccharopine (nicotinamide adenine dinucleotide phosphate, lysine-forming), L-lysine-alpha-ketoglutarate reductase, LKR, LKR/SDH, LOR, LOR-SDH, lysine 2-oxoglutarate reductase, lysine 2-oxoglutarate reductase-saccharopine dehydrogenase, lysine alpha-ketoglutarate reductase, lysine ketoglutarate reductase, lysine ketoglutarate/reductase saccharopine dehydrogenase, lysine-2-oxoglutarate reductase, lysine-alpha-ketoglutarate reductase, lysine-ketoglutarate reductase, lysine-ketoglutarate reductase/saccharopine dehydrogenase, lysine-ketoglutaric reductase, lysine:alpha-ketoglutarate:TPNH oxidoreductase (epsilon-N-[glutaryl-2]-L-lysine forming), nllkr/sdh, saccharopine (nicotinamide adenine dinucleotide phosphate, lysine-forming) dehydrogenase, saccharopine dehydrogenase, saccharopine dehydrogenase (NADP, lysine-forming), saccharopine dehydrogenase (nicotinamide adenine dinucleotide phosphate, lysine-forming)
BRENDA pathways: lysine metabolism
KEGG pathways: Biosynthesis of secondary metabolites; Lysine biosynthesis; Lysine degradation
MetaCyc pathways: L-lysine biosynthesis IV; L-lysine degradation XI

Davis, A.T. Assay for lysine-ketoglutarate reductase by reversed-phase high-performance liquid chromatography (1989), J. Chromatogr., 497, 263-267.
Organisms: Rattus norvegicus
Protein: pregnant Sprague-Dawley rats
Natural substrates and products: L-lysine + 2-oxoglutarate + NADPH <=> N6-(L-1,3-dicarboxypropyl)-L-lysine + NADP+ + H2O (saccharopine pathway is the major route of lysine breakdown); L-lysine + 2-oxoglutarate + NADPH <=> N6-(L-1,3-dicarboxypropyl)-L-lysine + NADP+ + H2O (lysine catabolism)
Substrates and products: L-lysine + 2-oxoglutarate + NADPH <=> N6-(L-1,3-dicarboxypropyl)-L-lysine + NADP+ + H2O (enzyme catalyzes lysine degradation to saccharopine; product: N6-(L-1,3-dicarboxypropyl)-L-lysine is identical with saccharopine)
Cofactors: NADP+; NADPH
Specific activity: HPLC lysine-ketoglutarate reductase assay
Source tissue: liver
Temperature optimum: 37 °C (assay at)

Arruda, P.; Sodek, L.; Da Silva, W.J. Lysine-ketoglutarate reductase activity in developing maize endosperm (1982), Plant Physiol., 69, 988-989.
Organisms: Zea mays
Natural substrates and products: L-lysine + 2-oxoglutarate + NADPH -> N6-(L-1,3-dicarboxypropyl)-L-lysine + NADP+ + H2O (lysine catabolism)
Substrates and products: L-lysine + 2-oxoglutarate + NADPH -> N6-(L-1,3-dicarboxypropyl)-L-lysine + NADP+ + H2O (specific for L-lysine, 2-oxoglutarate and NADPH; product: N6-(L-1,3-dicarboxypropyl)-L-lysine is identical with saccharopine); L-lysine + 2-oxoglutarate + NADPH -> N6-(L-1,3-dicarboxypropyl)-L-lysine + NADP+ + H2O (enzyme catalyzes lysine degradation to saccharopine; product: N6-(L-1,3-dicarboxypropyl)-L-lysine is identical with saccharopine); not as electron acceptor: NADH; not as substrates: L-ornithine, D-lysine, oxaloacetate, pyruvate
Cofactors: NADH can not replace NADPH; NADPH (specific for NADPH)
Inhibitors (-): not inhibited by 50 mM NH4Cl or amino-oxyacetate
KM: 1.8 mM for 2-oxoglutarate; 5.2 mM for L-lysine
Source tissue: endosperm (during development)
pH optimum: 7
Temperature optimum: 30 °C
Storage: -20°C, 2 months, no loss of activity
Purification: partial purification

Arruda, P.; Da Silva, W.J. Lysine-ketoglutarate reductase activity in maize: Its possible role in lysine metabolism of developing endosperm (1983), Phytochemistry, 22, 2687-2689.
Organisms: Zea mays
Natural substrates and products: L-lysine + 2-oxoglutarate + NADPH -> N6-(L-1,3-dicarboxypropyl)-L-lysine + NADP+ + H2O (first step in lysine breakdown in the endosperm during seed development)
Substrates and products: L-lysine + 2-oxoglutarate + NADPH -> N6-(L-1,3-dicarboxypropyl)-L-lysine + NADP+ + H2O (specific for L-lysine, 2-oxoglutarate and NADPH; product: N6-(L-1,3-dicarboxypropyl)-L-lysine is identical with saccharopine); L-lysine + 2-oxoglutarate + NADPH -> N6-(L-1,3-dicarboxypropyl)-L-lysine + NADP+ + H2O (enzyme catalyzes lysine degradation to saccharopine; product: N6-(L-1,3-dicarboxypropyl)-L-lysine is identical with saccharopine)
Cofactors: NADPH (specific for NADPH)
Inhibitors (-): leucine (slight inhibition)
KM: 5 mM for L-lysine
Source tissue: endosperm (during development); endosperm (enzyme activity increases with the onset of endosperm development with a peak at 20 days after pollination)
Purification: partial purification

Noda, C.; Ichihara, A. Purification and properties of L-lysine-alpha-ketoglutarate reductase from rat liver mitochondria (1978), Biochim. Biophys. Acta, 525, 307-313.
Organisms: Rattus norvegicus, Rattus norvegicus male Wistar
Protein: male Wistar strain [Rattus norvegicus, Rattus norvegicus male Wistar]
Substrates and products: L-lysine + 2-oxoglutarate + NADPH <=> N6-(L-1,3-dicarboxypropyl)-L-lysine + NADP+ + H2O (very strict substrate specificity for L-lysine, 2-oxoglutarate and NADPH; product: lysine formation is only 3-5% of the saccharopine formation) [Rattus norvegicus, Rattus norvegicus male Wistar]; L-lysine + 2-oxoglutarate + NADPH <=> N6-(L-1,3-dicarboxypropyl)-L-lysine + NADP+ + H2O (very strict substrate specificity for L-lysine, 2-oxoglutarate and NADPH; product: N6-(L-1,3-dicarboxypropyl)-L-lysine is identical with saccharopine) [Rattus norvegicus, Rattus norvegicus male Wistar]; L-lysine + 2-oxoglutarate + NADPH <=> N6-(L-1,3-dicarboxypropyl)-L-lysine + NADP+ + H2O (equilibrium favors sacharopine formation, lysine formation is only 3-5% of the saccharopine formation; product: lysine formation is only 3-5% of the saccharopine formation) [Rattus norvegicus]; L-lysine + 2-oxoglutarate + NADPH <=> N6-(L-1,3-dicarboxypropyl)-L-lysine + NADP+ + H2O (equilibrium favors sacharopine formation, lysine formation is only 3-5% of the saccharopine formation; product: N6-(L-1,3-dicarboxypropyl)-L-lysine is identical with saccharopine) [Rattus norvegicus]; L-lysine + 2-oxoglutarate + NADPH <=> N6-(L-1,3-dicarboxypropyl)-L-lysine + NADP+ + H2O (enzyme catalyzes lysine degradation to saccharopine; product: lysine formation is only 3-5% of the saccharopine formation) [Rattus norvegicus]; L-lysine + 2-oxoglutarate + NADPH <=> N6-(L-1,3-dicarboxypropyl)-L-lysine + NADP+ + H2O (enzyme catalyzes lysine degradation to saccharopine; product: N6-(L-1,3-dicarboxypropyl)-L-lysine is identical with saccharopine) [Rattus norvegicus]; not as electron acceptor: NADH [Rattus norvegicus, Rattus norvegicus male Wistar]; lysine-oxoglutarate reductase EC 1.5.1.8 and saccharopine dehydrogenase EC 1.5.1.9 are separate enzymes [Rattus norvegicus, Rattus norvegicus male Wistar]; not as substrates: ornithine, glutamine, oxaloacetate, pyruvate [Rattus norvegicus, Rattus norvegicus male Wistar]
Cofactors: NADP+ [Rattus norvegicus]; NADPH (specific for NADPH) [Rattus norvegicus]
Inhibitors (-): L-ornithine (complete inhibition of saccharopine formation, competitive with lysine) [Rattus norvegicus]; leucine (complete inhibition of saccharopine formation, competitive with lysine) [Rattus norvegicus]; tryptophan (complete inhibition of saccharopine formation) [Rattus norvegicus]
KM: 0.078 mM for NADPH [Rattus norvegicus]; 1.4 mM for 2-oxoglutarate [Rattus norvegicus]; 2.2 mM for L-lysine [Rattus norvegicus]
Specific activity: 28.3 µmol/min/mg [Rattus norvegicus]
Localisation: mitochondrion [Rattus norvegicus]
Source tissue: liver [Rattus norvegicus]
Subunits: homotetramer (4 * 52000, enzyme clearly separated from saccharopine dehydrogenase EC 1.5.1.9, SDS-PAGE) [Rattus norvegicus]
Molecular weight: 52000 Da (4 * 52000, enzyme clearly separated from saccharopine dehydrogenase EC 1.5.1.9, SDS-PAGE) [Rattus norvegicus]; 230000 Da (gel filtration) [Rattus norvegicus]
pH optimum: 8.4 (saccharopine formation) [Rattus norvegicus]; 9 (L-lysine formation) [Rattus norvegicus]
Temperature optimum: 37 °C (assay at) [Rattus norvegicus]
Storage: 0°C, 10 mM Tris-HCl buffer, pH 7.6, 5 mM 2-mercaptoethanol, 0.1 mM EDTA, stable [Rattus norvegicus]
Purification: 300fold purification, enzyme clearly separated from saccharopine dehydrogenase EC 1.5.1.9 [Rattus norvegicus]

Fjellstedt, T.A.; Robinson, J.C. Purification and properties of L-lysine-alpha-ketoglutarate reductase from human placenta (1975), Arch. Biochem. Biophys., 168, 536-548.
Organisms: Homo sapiens
Reaction and mechanism: N6-(L-1,3-dicarboxypropyl)-L-lysine + NADP+ + H2O = L-lysine + 2-oxoglutarate + NADPH + H+ (reaction mechanism)
Substrates and products: L-lysine + 2-oxoglutarate + NADPH -> N6-(L-1,3-dicarboxypropyl)-L-lysine + NADP+ + H2O (reverse reaction not detected; product: N6-(L-1,3-dicarboxypropyl)-L-lysine is identical with saccharopine); L-lysine + 2-oxoglutarate + NADPH => N6-(L-1,3-dicarboxypropyl)-L-lysine + NADP+ + H2O (reverse reaction not detected; product: N6-(L-1,3-dicarboxypropyl)-L-lysine is identical with saccharopine); L-lysine + 2-oxoglutarate + NADPH -> N6-(L-1,3-dicarboxypropyl)-L-lysine + NADP+ + H2O (very strict substrate specificity for L-lysine, 2-oxoglutarate and NADPH; product: N6-(L-1,3-dicarboxypropyl)-L-lysine is identical with saccharopine); L-lysine + 2-oxoglutarate + NADPH => N6-(L-1,3-dicarboxypropyl)-L-lysine + NADP+ + H2O (very strict substrate specificity for L-lysine, 2-oxoglutarate and NADPH; product: N6-(L-1,3-dicarboxypropyl)-L-lysine is identical with saccharopine); L-lysine + 2-oxoglutarate + NADPH -> N6-(L-1,3-dicarboxypropyl)-L-lysine + NADP+ + H2O (enzyme catalyzes lysine degradation to saccharopine; product: N6-(L-1,3-dicarboxypropyl)-L-lysine is identical with saccharopine); L-lysine + 2-oxoglutarate + NADPH => N6-(L-1,3-dicarboxypropyl)-L-lysine + NADP+ + H2O (enzyme catalyzes lysine degradation to saccharopine; product: N6-(L-1,3-dicarboxypropyl)-L-lysine is identical with saccharopine); bifunctional enzyme with lysine-oxoglutarate reductase EC 1.5.1.8 and saccharopine dehydrogenase EC 1.5.1.9 activities
Cofactors: NADPH (specific for NADPH); NADPH (NADPH required as cofactor)
Activators (+): L-lysine formation is not activated by (NH4)2SO4
Inhibitors (-): detergent (e.g. Aerosol 22, Ultrawet 60L, deoxycholic acid, cetyltrimethyl ammonium bromide, complete inactivation); L-Lysine-p-nitroanilide (inhibition noncompetitive with L-lysine, competitive with 2-oxoglutarate); not inhibited by the detergents Lubrol PX, Tween 40, saccharopine formation is not inhibited by (NH4)2SO4; S-2-aminoethyl-L-cysteine; saccharopine (1 mM, 30% inhibition, product inhibition; competitive with 2-oxoglutarate, noncompetitive with L-lysine, uncompetitive with NADPH)
Source tissue: placenta
Molecular weight: 480000 Da (gel filtration, no separation of L-lysine-ketoglutarate reductase EC 1.5.1.8 and saccharopine dehydrogenase EC 1.5.1.9)
Temperature optimum: 37 °C (assay at)
pH stability: 7.5 (4°C, in presence of 5 mM 2-mercaptoethanol and 0.1 mM EDTA, highest stability)
Stability: EDTA and 2-mercaptoethanol stabilize during purification
Storage: 4°C, pH 7.5, 5 mM 2-mercaptoethanol, 0.1 mM EDTA, storage conditions which are most effective in preserving enzyme activity
Purification: 450fold purification, no separation of lysine-ketoglutarate reductase EC 1.5.1.8 and saccharopine dehydrogenase EC 1.5.1.9

Hutzler, J.; Dancis, J. Lysine-ketoglutarate reductase in human tissues (1975), Biochim. Biophys. Acta, 377, 42-51.
Organisms: Homo sapiens
Natural substrates and products: L-lysine + 2-oxoglutarate + NADPH -> N6-(L-1,3-dicarboxypropyl)-L-lysine + NADP+ + H2O (saccharopine pathway is the major route of lysine breakdown)
Substrates and products: DL-delta-hydroxylysine + 2-oxoglutarate + NADPH -> ? (18% of velocity with equimolar concentration of L-lysine); L-lysine + 2-oxoglutarate + NADPH => N6-(L-1,3-dicarboxypropyl)-L-lysine + NADP+ + H2O (reverse reaction not detected; product: N6-(L-1,3-dicarboxypropyl)-L-lysine is identical with saccharopine); L-lysine + 2-oxoglutarate + NADPH => N6-(L-1,3-dicarboxypropyl)-L-lysine + NADP+ + H2O (enzyme catalyzes lysine degradation to saccharopine; product: N6-(L-1,3-dicarboxypropyl)-L-lysine is identical with saccharopine); less than 2% of the rate of L-lysine: D-lysine, cadaverine, delta-aminovaleric acid, alpha-acetyl-L-lysine, alpha-amino-epsilon-hydroxycaproic acid, L-lysylglycine, L-2,4-diaminobutyric acid, DL-pipecolic acid, L-ornithine, epsilon-aminocaproic acid, 4% of the rate of L-lysine: DL-alpha,epsilon-diaminopimelic acid, 7% of the rate of 2-oxoglutarate: oxaloacetic acid, less than 2% of the rate of 2-oxoglutarate: 2-oxoadipate, pyruvate, 2-oxoisocaproate, 2-oxoisovalerate, levulinate, 2-hydroxyglutarate; S-2-aminoethyl-L-cysteine + 2-oxoglutarate + NADPH -> ? (47% of velocity with equimolar concentration of L-lysine)
Cofactors: NADPH
Activators (+): EDTA (1 mM, slight activation, effect not consistant); Triton X-100 (1%, slight activation, effect not consistant)
Inhibitors (-): CaCl2 (3 mM, 28% loss of activity); cadaverine (3 mM, 26% loss of activity); Carbamoylphosphate (3 mM, 25% loss of activity); CoCl2 (1 mM, 82% loss of activity); CuSO4 (1 mM, 87% loss of activity); DL-pipecolic acid (6 mM, 47% loss of activity); HgCl2 (0.01 mM, 89% loss of activity); hydroxylamine (3 mM, 33% loss of activity); L-Glutamic acid (3 mM, 40% loss of activity); L-Homocitrulline (3 mM, 49% loss of activity); L-Lysylglycine (3 mM, 25% loss of activity); L-ornithine (3 mM, 39% loss of activity); leucine; MgSO4 (1 mM, 79% loss of activity); MnCl2 (1 mM, 52% loss of activity); not inhibited by 40 mM ammonium chloride, inhibition by NH4+ is probably due to contamination with glutamic dehydrogenase; saccharopine (1 mM, 30% inhibition, product inhibition); ZnCl2 (3 mM, complete inhibition)
KM: 0.08 mM for NADPH; 1 mM for 2-oxoglutarate; 1.5 mM for L-lysine
Source tissue: heart (after liver next highest enzyme concentration); kidney (low enzyme concentration); liver (highest enzyme concentration); trace enzyme activity in muscle, brain, and spleen, no activity in pancreas, adrenal, lung, gut, leucocytes, erythrocytes; skin (low enzyme concentration)
pH optimum: 7.8
pH range: 7.2-8.8 (about 50% of activity maximum at pH 7.2 and 8.8)
Temperature optimum: 23 °C (assay at)
pH stability: 4.4 (10 min, 50% loss of activity); 4.6-4.9 (10 min, stable)
Thermal stability: 40 °C (10 min, unstable above)
Storage: -20°C, 1 month, 50% loss of activity
Purification: 44.6fold partial purification from liver
Application: medicine (hyperlysinemia: genetic disease, deficiency of lysine-ketoglutarate reductase results in extreme elevations of serum lysine)

Hutzler, J.; Dancis, J. Conversion of lysine to saccharopine by human tissues (1968), Biochim. Biophys. Acta, 158, 62-69.
Organisms: Homo sapiens
Natural substrates and products: L-lysine + 2-oxoglutarate + NADPH -> N6-(L-1,3-dicarboxypropyl)-L-lysine + NADP+ + H2O (lysine catabolism)
Substrates and products: L-lysine + 2-oxoglutarate + NADPH -> N6-(L-1,3-dicarboxypropyl)-L-lysine + NADP+ + H2O (very strict substrate specificity for L-lysine, 2-oxoglutarate and NADPH; product: epsilon-N-(L-glutaryl-2)-L-lysine is identical with saccharopine); L-lysine + 2-oxoglutarate + NADPH -> N6-(L-1,3-dicarboxypropyl)-L-lysine + NADP+ + H2O (very strict substrate specificity for L-lysine, 2-oxoglutarate and NADPH; product: N6-(L-1,3-dicarboxypropyl)-L-lysine is identical with saccharopine); L-lysine + 2-oxoglutarate + NADPH -> N6-(L-1,3-dicarboxypropyl)-L-lysine + NADP+ + H2O (enzyme catalyzes lysine degradation to saccharopine; product: epsilon-N-(L-glutaryl-2)-L-lysine is identical with saccharopine); L-lysine + 2-oxoglutarate + NADPH -> N6-(L-1,3-dicarboxypropyl)-L-lysine + NADP+ + H2O (enzyme catalyzes lysine degradation to saccharopine; product: N6-(L-1,3-dicarboxypropyl)-L-lysine is identical with saccharopine)
Cofactors: NADH can not replace NADPH; NADPH (specific for NADPH)
Inhibitors (-): (NH4)2SO4 (1 mM, 71% inhibition)
Source tissue: adrenal gland (low enzyme concentration); brain (low enzyme concentration); heart (high enzyme concentration); kidney (after liver next highest enzyme concentration); liver (highest enzyme concentration); trace enzyme activity in lung, spleen, and striated muscle, no activity in pancreas, thymus, peripheral leucocyte or erythrocyte; skin (low enzyme concentration); thyroid gland (low enzyme concentration)
pH optimum: 6.7-7
pH range: 6.2-8.6 (pH 6.2: about 50% of activity maximum, pH 8.6: about 60% of activity maximum)
Storage: -25°C, 1 month, stable
Purification: 9.6fold partial purification from liver
Application: medicine (hyperlysinemia)

Fellows, F.C.I.; Lewis, M.H.R. Lysine metabolism in mammals (1973), Biochem. J., 136, 329-334.
Organisms: Bos taurus, Homo sapiens, Ovis aries, Sus scrofa, Canis lupus familiaris, Felis catus, Rattus norvegicus, Rattus norvegicus Wistar
Protein: mongrels [Canis lupus familiaris]; tabby [Felis catus]; Wistar strain [Rattus norvegicus, Rattus norvegicus Wistar]
Natural substrates and products: L-lysine + 2-oxoglutarate + NADPH -> N6-(L-1,3-dicarboxypropyl)-L-lysine + NADP+ + H2O (lysine catabolism; product: saccharopine is a key intermediate in the degradative pathway of lysine metabolism) [Homo sapiens, Rattus norvegicus, Sus scrofa, Bos taurus, Ovis aries, Canis lupus familiaris, Felis catus, Rattus norvegicus Wistar]; L-lysine + 2-oxoglutarate + NADPH -> N6-(L-1,3-dicarboxypropyl)-L-lysine + NADP+ + H2O (important role in the degradation of lysine; product: saccharopine is a key intermediate in the degradative pathway of lysine metabolism) [Homo sapiens]
Substrates and products: L-lysine + 2-oxoglutarate + NADPH -> N6-(L-1,3-dicarboxypropyl)-L-lysine + NADP+ + H2O (enzyme catalyzes lysine degradation to saccharopine; product: N6-(L-1,3-dicarboxypropyl)-L-lysine is identical with saccharopine) [Homo sapiens, Rattus norvegicus, Sus scrofa, Bos taurus, Ovis aries, Canis lupus familiaris, Felis catus, Rattus norvegicus Wistar]
Cofactors: NADPH [Homo sapiens, Rattus norvegicus, Sus scrofa, Bos taurus, Ovis aries, Canis lupus familiaris, Felis catus]
Localisation: mitochondrion [Homo sapiens, Rattus norvegicus, Sus scrofa, Bos taurus, Ovis aries, Canis lupus familiaris, Felis catus]
Source tissue: liver [Homo sapiens, Rattus norvegicus, Sus scrofa, Bos taurus, Ovis aries, Canis lupus familiaris, Felis catus]
Application: medicine (hyperlysinemia: genetic disease, deficiency of lysine-ketoglutarate reductase results in extreme elevations of serum lysine) [Homo sapiens]

Markovitz, P.J.; Chuang, D.T.; Cox, R.P. Familial hyperlysinemias. Purification and characterization of the bifunctional aminoadipic semialdehyde synthase with lysine-ketoglutarate reductase and saccharopine dehydrogenase activities (1984), J. Biol. Chem., 259, 11643-11646.
Organisms: Bos taurus, Homo sapiens, Papio sp.
Substrates and products: L-lysine + 2-oxoglutarate + NADPH -> N6-(L-1,3-dicarboxypropyl)-L-lysine + NADP+ + H2O (enzyme catalyzes lysine degradation to saccharopine; product: N6-(L-1,3-dicarboxypropyl)-L-lysine is identical with saccharopine) [Homo sapiens, Bos taurus, Papio sp.]; bifunctional enzyme with lysine-oxoglutarate reductase EC 1.5.1.8 and saccharopine dehydrogenase EC 1.5.1.9 activities [Homo sapiens, Bos taurus, Papio sp.]
Cofactors: NADPH [Homo sapiens, Bos taurus, Papio sp.]
Specific activity: 17 µmol/min/mg [Bos taurus]; 17.1 µmol/min/mg [Papio sp.]
Localisation: mitochondrion [Homo sapiens, Bos taurus, Papio sp.]
Source tissue: liver [Homo sapiens, Bos taurus, Papio sp.]
Subunits: homotetramer (4 * 115000, single protein with lysine-ketoglutarate reductase EC 1.5.1.8 and saccharopine dehydrogenase EC 1.5.1.9 activities, SDS-PAGE) [Bos taurus, Papio sp.]
Molecular weight: 115000 Da (4 * 115000, single protein with lysine-ketoglutarate reductase EC 1.5.1.8 and saccharopine dehydrogenase EC 1.5.1.9 activities, SDS-PAGE) [Bos taurus, Papio sp.]; 467000 Da (gel filtration, single protein catalyzes both lysine-ketoglutarate reductase reaction EC 1.5.1.8 and saccharopine dehydrogenase reaction EC 1.5.1.9, bifunctional enzyme: aminoadipic semialdehyde synthase) [Papio sp.]; 468000 Da (gel filtration, single protein catalyzes both lysine-ketoglutarate reductase reaction EC 1.5.1.8 and saccharopine dehydrogenase reaction EC 1.5.1.9, bifunctional enzyme: aminoadipic semialdehyde synthase) [Bos taurus]
Temperature optimum: 37 °C (assay at) [Homo sapiens, Bos taurus, Papio sp.]
Storage: -70°C, 6 months, stable [Papio sp.]
Purification: 500fold purification of a single protein with lysine-ketoglutarate reductase EC 1.5.1.8 and saccharopine dehydrogenase EC 1.5.1.9 activities [Papio sp.]; single protein with lysine-ketoglutarate reductase EC 1.5.1.8 and saccharopine dehydrogenase EC 1.5.1.9 activities: aminoadipic semialdehyde synthase [Bos taurus]
Application: medicine (autosomal recessive familial hyperlysinemia type I: combined deficiency in lysine-ketoglutarate reductase and saccharopine dehydrogenase activities, EC 1.5.1.8 and EC 1.5.1.9) [Homo sapiens]

Markovitz, P.J.; Chuang, D.T. The bifunctional aminoadipic semialdehyde synthase in lysine degradation. Separation of reductase and dehydrogenase domains by limited proteolysis and column chromatography (1987), J. Biol. Chem., 262, 9353-9358.
Organisms: Bos taurus, Homo sapiens, Neurospora sp., Saccharomyces cerevisiae
Natural substrates and products: L-lysine + 2-oxoglutarate + NADPH -> N6-(L-1,3-dicarboxypropyl)-L-lysine + NADP+ + H2O [Homo sapiens]; L-lysine + 2-oxoglutarate + NADPH -> N6-(L-1,3-dicarboxypropyl)-L-lysine + NADP+ + H2O (biosynthetic pathway of lysine in yeast and fungi) [Saccharomyces cerevisiae, Neurospora sp.]; L-lysine + 2-oxoglutarate + NADPH -> N6-(L-1,3-dicarboxypropyl)-L-lysine + NADP+ + H2O (major catabolic pathway of lysine in mammalian livers) [Bos taurus]
Substrates and products: L-lysine + 2-oxoglutarate + NADPH -> N6-(L-1,3-dicarboxypropyl)-L-lysine + NADP+ + H2O (enzyme catalyzes lysine synthesis from saccharopine, reverse direction is favoured; product: N6-(L-1,3-dicarboxypropyl)-L-lysine is identical with saccharopine) [Saccharomyces cerevisiae, Neurospora sp.]; L-lysine + 2-oxoglutarate + NADPH -> N6-(L-1,3-dicarboxypropyl)-L-lysine + NADP+ + H2O (enzyme catalyzes lysine degradation to saccharopine; product: epsilon-N-(L-glutaryl-2)-L-lysine is identical with saccharopine) [Homo sapiens, Bos taurus]; L-lysine + 2-oxoglutarate + NADPH -> N6-(L-1,3-dicarboxypropyl)-L-lysine + NADP+ + H2O (enzyme catalyzes lysine degradation to saccharopine; product: N6-(L-1,3-dicarboxypropyl)-L-lysine is identical with saccharopine) [Homo sapiens, Bos taurus]; bifunctional enzyme with lysine-oxoglutarate reductase EC 1.5.1.8 and saccharopine dehydrogenase EC 1.5.1.9 activities [Homo sapiens, Bos taurus]
Cofactors: NADPH [Homo sapiens, Bos taurus]
Specific activity: 17 µmol/min/mg [Bos taurus]
Localisation: mitochondrion [Homo sapiens, Bos taurus]
Source tissue: liver [Homo sapiens, Bos taurus]
Subunits: homotetramer (limited proteolysis of aminoadipic semialdehyde synthase results in two fragments: 62700 with lysine-ketoglutarate reductase activity and 49200 with saccharopine dehydrogenase activity) [Bos taurus]; homotetramer (4 * 115000, single protein with lysine-ketoglutarate reductase EC 1.5.1.8 and saccharopine dehydrogenase EC 1.5.1.9 activities, SDS-PAGE) [Bos taurus]
Molecular weight: 115000 Da (4 * 115000, single protein with lysine-ketoglutarate reductase EC 1.5.1.8 and saccharopine dehydrogenase EC 1.5.1.9 activities, SDS-PAGE) [Bos taurus]; 420000 Da (sedimentation equilibrium method, single protein with lysine-ketoglutarate reductase EC 1.5.1.8 and saccharopine dehydrogenase EC 1.5.1.9 activities: aminoadipic semialdehyde synthase, but reductase and dehydrogenase domains are separately folded and functionally independent of each other) [Bos taurus]
Temperature optimum: 37 °C (assay at) [Homo sapiens, Bos taurus]
Purification: separation of lysine-ketoglutarate reductase and saccharopine dehydrogenase activities by limited proteolysis with elastase, chymotrypsin, and papain [Bos taurus]; single protein with lysine-ketoglutarate reductase EC 1.5.1.8 and saccharopine dehydrogenase EC 1.5.1.9 activities: aminoadipic semialdehyde synthase [Bos taurus]
Application: medicine (autosomal recessive familial hyperlysinemia type I: combined deficiency in lysine-ketoglutarate reductase and saccharopine dehydrogenase activities, EC 1.5.1.8 and EC 1.5.1.9) [Homo sapiens]

Blemings, K.P.; Crenshaw, T.D.; Swick, R.W.; Benevenga, N.J. Lysine-alpha-ketoglutarate reductase and saccharopine dehydrogenase are located only in the mitochondrial matrix in rat liver (1994), J. Nutr., 124, 1215-1221.
Organisms: Rattus norvegicus
Protein: male sprague-dawley rats
Natural substrates and products: L-lysine + 2-oxoglutarate + NADPH -> N6-(L-1,3-dicarboxypropyl)-L-lysine + NADP+ + H2O (initial enzyme of saccharopine-dependent lysine degradation, lysine transport into the mitochondrion may control lysine degradation)
Substrates and products: L-lysine + 2-oxoglutarate + NADPH -> N6-(L-1,3-dicarboxypropyl)-L-lysine + NADP+ + H2O (enzyme catalyzes lysine degradation to saccharopine; product: N6-(L-1,3-dicarboxypropyl)-L-lysine is identical with saccharopine)
Cofactors: NADPH
Inhibitors (-): not inhibited by Triton X-100 up to 2.5 ml/l
Localisation: mitochondrial matrix (enzyme found only in the mitochondrial matrix); not found in peroxisomes or lysosomes
Source tissue: liver
Stability: Triton X-100 is necessary to observe maximal enzyme activity

Gaziola, S.A.; Sodek, L.; Arruda, P.; Lea, P.J.; Azevedo, R.A. Degradation of lysine in rice seeds: Effect of calcium, ionic strength, S-adenosylmethionine and S-2-aminoethyl-L-cysteine on the lysine 2-oxoglutarate reductase-saccharopine dehydrogenase bifunctional enzyme (2000), Physiol. Plant., 110, 164-171.
Organisms: Arabidopsis thaliana, Zea mays, Oryza sativa, Oryza sativa IAC 165
Protein: IAC 165 [Oryza sativa, Oryza sativa IAC 165]
Natural substrates and products: L-lysine + 2-oxoglutarate + NADPH -> N6-(L-1,3-dicarboxypropyl)-L-lysine + NADP+ + H2O (lysine catabolism) [Zea mays, Arabidopsis thaliana, Oryza sativa, Oryza sativa IAC 165]
Substrates and products: L-lysine + 2-oxoglutarate + NADPH -> N6-(L-1,3-dicarboxypropyl)-L-lysine + NADP+ + H2O (enzyme catalyzes lysine degradation to saccharopine; product: N6-(L-1,3-dicarboxypropyl)-L-lysine is identical with saccharopine) [Zea mays, Arabidopsis thaliana, Oryza sativa, Oryza sativa IAC 165]; bifunctional enzyme with lysine-oxoglutarate reductase EC 1.5.1.8 and saccharopine dehydrogenase EC 1.5.1.9 activities [Zea mays, Arabidopsis thaliana, Oryza sativa, Oryza sativa IAC 165]; S-2-aminoethyl-L-cysteine + 2-oxoglutarate + NADPH -> ? (52% of activity with equimolar concentration of L-lysine, same Vmax, but higher Km-value than for L-lysine) [Oryza sativa, Oryza sativa IAC 165]
Cofactors: NADPH [Zea mays, Arabidopsis thaliana, Oryza sativa]
Metals and ions: Ca2+ (activates, lysine 2-oxoglutarate reductase activity is modulated by Ca2+, possible modulation of an inhibitory domain) [Zea mays, Oryza sativa]; Ca2+ (1.6 mM, activates) [Oryza sativa]; Mg2+ (activates) [Zea mays]; Salt (activated by high salt concentrations) [Zea mays, Oryza sativa]; Salt (lysine 2-oxoglutarate reductase domain is modulated by ionic strength) [Zea mays, Oryza sativa]
Activators (+): organic solvent (activates) [Zea mays]
Inhibitors (-): EGTA (1 mM, 21% loss of activity, addition of 1.6 mM CaCl2 increases activity by 43%) [Oryza sativa]; EGTA (up to 70% inhibition, dependent on salt concentration of buffer) [Zea mays]; S-2-aminoethyl-L-cysteine (inhibits when present in assay with L-lysine, possibly competitive with L-lysine) [Oryza sativa]
KM: 17 mM for S-2-aminoethyl-L-cysteine [Oryza sativa]
kcat: lower turnover number with S-2-aminoethyl-L-cysteine as substrate than with L-lysine [Oryza sativa]
Source tissue: endosperm [Arabidopsis thaliana]; endosperm (located specifically in) [Zea mays, Oryza sativa]
pH optimum: 7 [Zea mays, Oryza sativa]
Stability: stabilization of holoenzyme by high salt concentrations, e.g. KCl [Zea mays, Oryza sativa]
Cloning: genes encoding bifunctional protein with lysine 2-oxoglutarate reductase EC 1.5.1.8 and saccharopine dehydrogenase EC 1.5.1.9 activities are cloned [Zea mays, Arabidopsis thaliana]
Purification: partial purification of a single bifunctional protein with lysine-2-oxoglutarate reductase EC 1.5.1.8 and saccharopine dehydrogenase EC 1.5.1.9 activities [Oryza sativa]

Zhu, X.; Tang, G.; Galili, G. The catabolic function of the alpha-aminoadipic acid pathway in plants is associated with unidirectional activity of lysine-oxoglutarate reductase, but not saccharopine dehydrogenase (2000), Biochem. J., 351, 215-220.
Organisms: Arabidopsis thaliana, Saccharomyces cerevisiae
Protein: strains 8973b and 8989c, mutant lys1, lacking LKR activity, used as expression system for enzyme from Arabidopsis thaliana, lysine-ketoglutarate reductase EC 1.5.1.8 and saccharopine dehydrogenase EC 1.5.1.9 are two separate proteins [Saccharomyces cerevisiae]
Natural substrates and products: L-lysine + 2-oxoglutarate + NADPH <=> N6-(L-1,3-dicarboxypropyl)-L-lysine + NADP+ + H2O (biosynthetic pathway of lysine in yeast and fungi) [Saccharomyces cerevisiae]; L-lysine + 2-oxoglutarate + NADPH => N6-(L-1,3-dicarboxypropyl)-L-lysine + NADP+ + H2O (uni-directional activity plays an important role in regulating the catabolic function of alpha-aminoadipidic acid pathway in plants and stems from structure rather than its linkage to saccharopine dehydrogenase EC 1.5.1.9) [Arabidopsis thaliana]; L-lysine + 2-oxoglutarate + NADPH => N6-(L-1,3-dicarboxypropyl)-L-lysine + NADP+ + H2O (lysine catabolism) [Arabidopsis thaliana]; L-lysine + 2-oxoglutarate + NADPH <=> N6-(L-1,3-dicarboxypropyl)-L-lysine + NADP+ + H2O (lysine anabolic function is regulated by complex transcriptional and post-transcriptional controls) [Saccharomyces cerevisiae]
Substrates and products: L-lysine + 2-oxoglutarate + NADPH -> N6-(L-1,3-dicarboxypropyl)-L-lysine + NADP+ + H2O (enzyme catalyzes lysine synthesis from saccharopine, reverse direction is favoured; product: NAD+ as electron acceptor for L-lysine formation) [Saccharomyces cerevisiae]; L-lysine + 2-oxoglutarate + NADPH <=> N6-(L-1,3-dicarboxypropyl)-L-lysine + NADP+ + H2O (enzyme catalyzes lysine synthesis from saccharopine, reverse direction is favoured; product: NAD+ as electron acceptor for L-lysine formation) [Saccharomyces cerevisiae]; L-lysine + 2-oxoglutarate + NADPH -> N6-(L-1,3-dicarboxypropyl)-L-lysine + NADP+ + H2O (enzyme catalyzes lysine synthesis from saccharopine, reverse direction is favoured; product: N6-(L-1,3-dicarboxypropyl)-L-lysine is identical with saccharopine) [Saccharomyces cerevisiae]; L-lysine + 2-oxoglutarate + NADPH <=> N6-(L-1,3-dicarboxypropyl)-L-lysine + NADP+ + H2O (enzyme catalyzes lysine synthesis from saccharopine, reverse direction is favoured; product: N6-(L-1,3-dicarboxypropyl)-L-lysine is identical with saccharopine) [Saccharomyces cerevisiae]; L-lysine + 2-oxoglutarate + NADPH => N6-(L-1,3-dicarboxypropyl)-L-lysine + NADP+ + H2O (enzyme catalyzes lysine degradation to saccharopine; product: N6-(L-1,3-dicarboxypropyl)-L-lysine is identical with saccharopine) [Arabidopsis thaliana]; L-lysine + 2-oxoglutarate + NADPH => N6-(L-1,3-dicarboxypropyl)-L-lysine + NADP+ + H2O (unidirectional lysine catabolic activity; product: N6-(L-1,3-dicarboxypropyl)-L-lysine is identical with saccharopine) [Arabidopsis thaliana]; bifunctional enzyme with lysine-oxoglutarate reductase EC 1.5.1.8 and saccharopine dehydrogenase EC 1.5.1.9 activities [Arabidopsis thaliana]
Cofactors: NADPH [Arabidopsis thaliana]
Localisation: cytosol [Saccharomyces cerevisiae, Arabidopsis thaliana]
Variants: mutant lys1 without lysine 2-oxoglutarate reductase activity [Saccharomyces cerevisiae]
pH optimum: 6.5-7 (His-tagged LKRp, L-lysine catabolic activity) [Arabidopsis thaliana]; 9.5 (L-lysine anabolic activity) [Saccharomyces cerevisiae]
Cloning: bifunctional LKR/SDH cDNA and monofunctional LKR cDNA are cloned, expression in Saccharomyces cerevisiae mutant lys1, but LKR cannot complement yeast LKR null mutant because of its uni-directional catabolic activity, overexpression in wild type yeast [Arabidopsis thaliana]; gene lys1 encoding lysine 2-oxoglutarate reductase is cloned [Saccharomyces cerevisiae]
Purification: partial purification of a recombinant bifunctional protein with lysine-2-oxoglutarate reductase EC 1.5.1.8 and saccharopine dehydrogenase EC 1.5.1.9 activities and of the monofunctional lysine-2-oxoglutarate reductase domain [Arabidopsis thaliana]